bendiocarb
Musca domestica, Comparative Toxicogenomics Database, MeSH C007725

Interactions in context:
- ACHE protein mutant form results in decreased susceptibility to bendiocarb (PMID 11563981)
